RHEA:65864: 3-oxo-Delta(1)-steroid hydratase/dehydrogenase

Enzyme classification: EC 1.17.99.11, 3-oxo-Delta(1)-steroid hydratase/dehydrogenase
Equation: 5alpha-androst-1-ene-3,17-dione + A + H2O = 5alpha-androstan-1,3,17-trione + AH2
Left side:
- 5alpha-androst-1-ene-3,17-dione [5α-androst-1-ene-3,17-dione]: CHEBI:133930; formula C19H26O2, charge 0; SMILES C[C@]12C=CC(=O)C[C@@H]1CC[C@@H]1[C@@H]2CC[C@]2(C)C(=O)CC[C@@H]12
- A [hydrogen acceptor]: CHEBI:13193; formula R, charge 0; SMILES *
- H2O [water]: CHEBI:15377; formula H2O, charge 0; SMILES O
Right side:
- 5alpha-androstan-1,3,17-trione [5α-androstan-1,3,17-trione]: CHEBI:157755; formula C19H26O3, charge 0; SMILES C[C@]12C(=O)CC(=O)C[C@@H]1CC[C@@H]1[C@@H]2CC[C@]2(C)C(=O)CC[C@@H]12
- AH2 [hydrogen donor]: CHEBI:17499; formula H2R, charge 0; SMILES [H]*[H]
Reaction SMILES (left to right): [H][C@@]12CC[C@@]3([H])[C@]4([H])CCC(=O)[C@@]4(C)CC[C@]3([H])[C@@]1(C)C=CC(=O)C2.*.[H]O[H]>>[H][C@@]12CC[C@]3([H])[C@]([H])(CC[C@]4(C)C(=O)CC[C@@]34[H])[C@@]1(C)C(=O)CC(=O)C2.[H]*[H]
Status: approved, chemically balanced.
Cross-references: MetaCyc RXN-21494
Comment: Multi-step reaction: RHEA:65876 and RHEA:65880
Specific form of: a 3-oxo-Delta(1)-steroid + A + H2O = a steroid 1,3-dione + AH2 (RHEA:65848)

Literature: PMID:26872041
